MNXR116788: RXN-11232.c

Reaction: auricolate (MNXM10753) = lesquerolate (MNXM741023)
Not balanced or not checked.
Compounds:
- auricolate (MNXM10753; metacycM:CPD-12191), C22H39O3, charge -1, SMILES CC/C=C\CCC(O)C/C(C)=C(/C)CCCCCCCCCC(=O)[O-]
- lesquerolate (MNXM741023; metacycM:CPD-12170), C20H37O3, charge -1, SMILES CCCCCC[C@@H](O)C/C=C\CCCCCCCCCC(=O)[O-]

The same reaction in each source database:
- MetaCyc RXN-11232: lesquerolate = auricolate
- ModelSEED rxn21505 (RXN-11232.c): lesquerolate = auricolate
